Irani2015 - Genome-scale metabolic model of P.pastoris N-glycosylation (BioModels BIOMD0000001096): Steroid biosynthesis
Organism: Komagataella pastoris
32 reactions and 19 genes.

- 2 trans,trans-Farnesyl diphosphate_C15H28O7P2 -> Diphosphate_H4O7P2 + Presqualene diphosphate_C30H52O7P2 in the cytosol. Farnesyl-diphosphate:farnesyl-diphosphate farnesyltransferase, encoded by PAS_chr3_0317.
- H+_H + NADPH_C21H30N7O17P3 + Presqualene diphosphate_C30H52O7P2 -> Diphosphate_H4O7P2 + NADP+_C21H28N7O17P3 + Squalene_C30H50 in the cytosol. Presqualene diphosphate:farnesyl-diphosphate farnesyltransferase, encoded by PAS_chr3_0317.
- NADP+_C21H28N7O17P3 + 4alpha-Methylzymosterol-4-carboxylate_C29H46O3 -> H+_H + CO2_CO2 + NADPH_C21H30N7O17P3 + 3-Keto-4-methylzymosterol_C28H44O in the cytosol. sterol-4alpha-carboxylate 3-dehydrogenase (decarboxylating), encoded by PAS_chr1-4_0604.
- H+_H + NADPH_C21H30N7O17P3 + 3-Keto-4-methylzymosterol_C28H44O -> NADP+_C21H28N7O17P3 + 4alpha-Methylzymosterol_C28H46O in the cytosol. 4alpha-methylzymosterol:NADP+ 3-oxidoreductase, encoded by PAS_chr2-1_0628.
- 4alpha-Methylzymosterol_C28H46O <-> Zymosterol_C27H44O in the cytosol. Isomerases, no gene assigned.
- H+_H + NADPH_C21H30N7O17P3 + Zymosterol_C27H44O <-> NADP+_C21H28N7O17P3 + 5alpha-Cholest-8-en-3beta-ol_C27H46O in the cytosol. delta24-sterol reductase, no gene assigned.
- 5alpha-Cholest-8-en-3beta-ol_C27H46O -> 5alpha-Cholest-7-en-3beta-ol_C27H46O in the cytosol. 5alpha-Cholest-7-en-3beta-ol delta7-delta8-isomerase, no gene assigned.
- NADH_C21H29N7O14P2 + H+_H + Oxygen_O2 + 5alpha-Cholest-7-en-3beta-ol_C27H46O -> 2 H2O_H2O + NAD+_C21H27N7O14P2 + Cholesta-5,7-dien-3beta-ol_C27H44O in the cytosol. 5alpha-cholest-7-en-3beta-ol, NADH:oxygen 5-oxidoreductase, encoded by (PAS_chr3_0507) or (PAS_chr1-4_0367).
- NADH_C21H29N7O14P2 + H+_H + Cholesta-5,7-dien-3beta-ol_C27H44O -> NAD+_C21H27N7O14P2 + Cholesterol_C27H46O in the cytosol. Cholesterol:NAD+ delta7-oxidoreductase, no gene assigned.
- Acyl-CoA_C22H35N7O17P3SR + Cholesterol_C27H46O <-> CoA_C21H36N7O16P3S + Cholesterol ester_C28H45O2R in the cytosol. Acyl-CoA:cholesterol O-acyltransferase, encoded by PAS_chr3_0467.
- H2O_H2O + Zymosterol ester -> 0.1265 (9Z,12Z,15Z)-Octadecatrienoic acid_C18H30O2 + 0.167 Hexadecanoic acid_C16H32O2 + 0.0305 Octadecanoic acid_C18H36O2 + 0.3415 (9Z)-Octadecenoic acid_C18H34O2 + 0.293 (9Z,12Z)-Octadecadienoic acid_C18H32O2 + 1,2-Diacyl-sn-glycerol_C5H6O5R2 + 0.0415 (9Z)-hexadecenoic acid in the cytosol. Steryl ester hydrolase, encoded by PAS_chr2-1_0409.
- H2O_H2O + Ergosterol ester -> 0.1265 (9Z,12Z,15Z)-Octadecatrienoic acid_C18H30O2 + 0.167 Hexadecanoic acid_C16H32O2 + 0.0305 Octadecanoic acid_C18H36O2 + 0.3415 (9Z)-Octadecenoic acid_C18H34O2 + 0.293 (9Z,12Z)-Octadecadienoic acid_C18H32O2 + 1,2-Diacyl-sn-glycerol_C5H6O5R2 + 0.0415 (9Z)-hexadecenoic acid in the cytosol. Steryl ester hydrolase, encoded by PAS_chr2-1_0409.
- H2O_H2O + Episterol ester -> 0.1265 (9Z,12Z,15Z)-Octadecatrienoic acid_C18H30O2 + 0.167 Hexadecanoic acid_C16H32O2 + 0.0305 Octadecanoic acid_C18H36O2 + 0.3415 (9Z)-Octadecenoic acid_C18H34O2 + 0.293 (9Z,12Z)-Octadecadienoic acid_C18H32O2 + 1,2-Diacyl-sn-glycerol_C5H6O5R2 + 0.0415 (9Z)-hexadecenoic acid in the cytosol. Steryl ester hydrolase, encoded by PAS_chr2-1_0409.
- H2O_H2O + Fecosterol ester -> 0.1265 (9Z,12Z,15Z)-Octadecatrienoic acid_C18H30O2 + 0.167 Hexadecanoic acid_C16H32O2 + 0.0305 Octadecanoic acid_C18H36O2 + 0.3415 (9Z)-Octadecenoic acid_C18H34O2 + 0.293 (9Z,12Z)-Octadecadienoic acid_C18H32O2 + 1,2-Diacyl-sn-glycerol_C5H6O5R2 + 0.0415 (9Z)-hexadecenoic acid in the cytosol. Steryl ester hydrolase, encoded by PAS_chr2-1_0409.
- H2O_H2O + Lanosterol ester -> 0.1265 (9Z,12Z,15Z)-Octadecatrienoic acid_C18H30O2 + 0.167 Hexadecanoic acid_C16H32O2 + 0.0305 Octadecanoic acid_C18H36O2 + 0.3415 (9Z)-Octadecenoic acid_C18H34O2 + 0.293 (9Z,12Z)-Octadecadienoic acid_C18H32O2 + 1,2-Diacyl-sn-glycerol_C5H6O5R2 + 0.0415 (9Z)-hexadecenoic acid in the cytosol. Steryl ester hydrolase, encoded by PAS_chr2-1_0409.
- H+_H + NADPH_C21H30N7O17P3 + 5alpha-Cholest-7-en-3beta-ol_C27H46O <-> NADP+_C21H28N7O17P3 + 24,25-Dihydrolanosterol_C30H52O in the cytosol. lanosterol delta24-reductase, no gene assigned.
- NADP+_C21H28N7O17P3 + 5,7,24(28)-Ergostatrienol_C28H44O -> H+_H + NADPH_C21H30N7O17P3 + Ergosta-5,7,22,24(28)-tetraen-3beta-ol_C28H42O in the cytosol. ERG5, encoded by PAS_chr3_0507.
- H+_H + NADPH_C21H30N7O17P3 + Ergosta-5,7,22,24(28)-tetraen-3beta-ol_C28H42O -> NADP+_C21H28N7O17P3 + Ergosterol_C28H44O in the cytosol. ERG4, encoded by (PAS_chr4_0063) or (PAS_chr4_0737).
- 0.167 Palmitoyl-CoA_C37H66N7O17P3S + 0.3415 (9Z)-Octadecenoyl-CoA_C39H68N7O17P3S + 0.293 (9Z,12Z)-Octadecadienoyl-CoA_C39H66N7O17P3S + 0.1265 (9Z,12Z,15Z)-Octadecatrienoyl-CoA_C39H64N7O17P3S + 0.0305 Stearoyl-CoA_C39H70N7O17P3S + Ergosterol_C28H44O + 0.0415 (9Z)-hexadecenoyl-CoA -> CoA_C21H36N7O16P3S + Ergosterol ester in the cytosol. Acyl-CoA:cholesterol O-acyltransferase, encoded by PAS_chr3_0467.
- NADP+_C21H28N7O17P3 + Episterol_C28H46O -> H+_H + NADPH_C21H30N7O17P3 + 5,7,24(28)-Ergostatrienol_C28H44O in the cytosol. ERG3, encoded by PAS_chr1-4_0367.
- 3 H+_H + 3 NADPH_C21H30N7O17P3 + 3 Oxygen_O2 + Lanosterol_C30H50O -> 4 H2O_H2O + 3 NADP+_C21H28N7O17P3 + Formate_CH2O2 + 4,4-Dimethyl-5alpha-cholesta-8,14,24-trien-3beta-ol_C29H46O in the cytosol. Lanosterol,NADPH:oxygen oxidoreductase (14-methyl cleaving), encoded by (PAS_chr3_0957) or (PAS_chr1-3_0212) or (PAS_chr4_0806).
- H+_H + NADPH_C21H30N7O17P3 + 4,4-Dimethyl-5alpha-cholesta-8,14,24-trien-3beta-ol_C29H46O -> NADP+_C21H28N7O17P3 + 14-Demethyllanosterol_C29H48O in the cytosol. 4,4-dimethyl-5a-cholesta-8,24-dien-3b-ol:NADP+ D14-oxidoreductase, encoded by (PAS_chr1-1_0411) or (PAS_chr4_0063).
- 3 H+_H + 3 NADPH_C21H30N7O17P3 + 3 Oxygen_O2 + 14-Demethyllanosterol_C29H48O -> 4 H2O_H2O + 3 NADP+_C21H28N7O17P3 + 4alpha-Methylzymosterol-4-carboxylate_C29H46O3 in the cytosol. methylsterol monooxygenase, encoded by PAS_chr3_0053.
- H+_H + NADPH_C21H30N7O17P3 + Oxygen_O2 + Squalene_C30H50 -> H2O_H2O + NADP+_C21H28N7O17P3 + (S)-2,3-Epoxysqualene_C30H50O in the cytosol. Squalene,hydrogen-donor:oxygen oxidoreductase (2,3-epoxidizing), encoded by (PAS_chr3_0124) or (PAS_chr4_0953).
- (S)-2,3-Epoxysqualene_C30H50O -> Lanosterol_C30H50O in the cytosol. (S)-2,3-Epoxysqualene mutase (cyclizing, lanosterol-forming), encoded by PAS_chr2-1_0391.
- 0.167 Palmitoyl-CoA_C37H66N7O17P3S + 0.3415 (9Z)-Octadecenoyl-CoA_C39H68N7O17P3S + 0.293 (9Z,12Z)-Octadecadienoyl-CoA_C39H66N7O17P3S + 0.1265 (9Z,12Z,15Z)-Octadecatrienoyl-CoA_C39H64N7O17P3S + 0.0305 Stearoyl-CoA_C39H70N7O17P3S + Lanosterol_C30H50O + 0.0415 (9Z)-hexadecenoyl-CoA -> CoA_C21H36N7O16P3S + Lanosterol ester in the cytosol. Acyl-CoA:cholesterol O-acyltransferase, encoded by PAS_chr3_0467.
- S-Adenosyl-L-methionine_C15H22N6O5S + Zymosterol_C27H44O -> S-Adenosyl-L-homocysteine_C14H20N6O5S + Fecosterol_C28H46O in the cytosol. S-Adenosyl-L-methionine:zymosterol C-methyltransferase, encoded by PAS_chr3_0371.
- 0.167 Palmitoyl-CoA_C37H66N7O17P3S + 0.3415 (9Z)-Octadecenoyl-CoA_C39H68N7O17P3S + 0.293 (9Z,12Z)-Octadecadienoyl-CoA_C39H66N7O17P3S + 0.1265 (9Z,12Z,15Z)-Octadecatrienoyl-CoA_C39H64N7O17P3S + 0.0305 Stearoyl-CoA_C39H70N7O17P3S + Fecosterol_C28H46O + 0.0415 (9Z)-hexadecenoyl-CoA -> CoA_C21H36N7O16P3S + Fecosterol ester in the cytosol. Acyl-CoA:cholesterol O-acyltransferase, encoded by PAS_chr3_0467.
- Fecosterol_C28H46O -> Episterol_C28H46O in the cytosol. Isomerases, encoded by PAS_chr4_0198.
- 0.167 Palmitoyl-CoA_C37H66N7O17P3S + 0.3415 (9Z)-Octadecenoyl-CoA_C39H68N7O17P3S + 0.293 (9Z,12Z)-Octadecadienoyl-CoA_C39H66N7O17P3S + 0.1265 (9Z,12Z,15Z)-Octadecatrienoyl-CoA_C39H64N7O17P3S + 0.0305 Stearoyl-CoA_C39H70N7O17P3S + Episterol_C28H46O + 0.0415 (9Z)-hexadecenoyl-CoA -> CoA_C21H36N7O16P3S + Episterol ester in the cytosol. Acyl-CoA:cholesterol O-acyltransferase, encoded by PAS_chr3_0467.
- 0.167 Palmitoyl-CoA_C37H66N7O17P3S + 0.3415 (9Z)-Octadecenoyl-CoA_C39H68N7O17P3S + 0.293 (9Z,12Z)-Octadecadienoyl-CoA_C39H66N7O17P3S + 0.1265 (9Z,12Z,15Z)-Octadecatrienoyl-CoA_C39H64N7O17P3S + 0.0305 Stearoyl-CoA_C39H70N7O17P3S + Zymosterol_C27H44O + 0.0415 (9Z)-hexadecenoyl-CoA -> CoA_C21H36N7O16P3S + Zymosterol ester in the cytosol. Acyl-CoA:cholesterol O-acyltransferase, encoded by PAS_chr3_0467.
- Zymosterol_C27H44O -> 5alpha-Cholesta-7,24-dien-3beta-ol_C27H44O in the cytosol. delta8,24-Cholestadien-3beta-ol delta7-delta8-isomerase, no gene assigned.